Terphenyl Compounds
Rattus norvegicus, Comparative Toxicogenomics Database, MeSH D013730

Interactions in context:
- UGT2B1 protein results in increased glucuronidation of Terphenyl Compounds (PMID 8302279)
